PECAM2 signalling
Organism: Homo sapiens
Source: CellChatDB v2

Ligand -> receptor pairs (+ joins subunits):
1. PECAM1 -> CD38 (cell-cell contact; PMID 26407101)

Ligand-side genes: PECAM1 (Platelet endothelial cell adhesion molecule)
Receptor genes: CD38 (ADP-ribosyl cyclase/cyclic ADP-ribose hydrolase 1)